Pathway: gluconeogenesis
Organism: Lachnospira eligens (strain ATCC 27750 / DSM 3376 / VPI C15-48 / C15-B4) (Eubacterium eligens)

Class: Carbohydrate biosynthesis

Member: Phosphoenolpyruvate carboxykinase (ATP), gene pckA (EUBELI_01169), UniProt C4Z0Q6, EC 4.1.1.49
  oxaloacetate + ATP = phosphoenolpyruvate + ADP + CO2 [RHEA:18617]
  Cofactors: Mn(2+)
  Location: Cytoplasm
  Function: Involved in the gluconeogenesis. Catalyzes the conversion of oxaloacetate (OAA) to phosphoenolpyruvate (PEP) through direct phosphoryl transfer between the nucleoside triphosphate and OAA.
  Evidence for the pathway: by sequence model
